carnosine synthase
Rhea reaction RHEA:59568

Enzyme classification: EC 6.3.2.11, carnosine synthase
Equation: 4-aminobutanoate + L-histidine + ATP = L-homocarnosine + ADP + phosphate + H(+)
Left side:
- 4-aminobutanoate [γ-aminobutyric acid zwitterion]: CHEBI:59888; formula C4H9NO2, charge 0; SMILES [NH3+]CCCC(=O)[O-]
- L-histidine [L-histidine zwitterion]: CHEBI:57595; formula C6H9N3O2, charge 0; SMILES [NH3+][C@@H](Cc1c[nH]cn1)C(=O)[O-]
- ATP [ATP(4−)]: CHEBI:30616; formula C10H12N5O13P3, charge -4; SMILES Nc1ncnc2c1ncn2[C@@H]1O[C@H](COP(=O)([O-])OP(=O)([O-])OP(=O)([O-])[O-])[C@@H](O)[C@H]1O
Right side:
- L-homocarnosine [L-homocarnosine zwitterion]: CHEBI:143075; formula C10H16N4O3, charge 0; SMILES [NH3+]CCCC(=O)N[C@@H](Cc1c[nH]cn1)C(=O)[O-]
- ADP [ADP(3−)]: CHEBI:456216; formula C10H12N5O10P2, charge -3; SMILES Nc1ncnc2c1ncn2[C@@H]1O[C@H](COP(=O)([O-])OP(=O)([O-])[O-])[C@@H](O)[C@H]1O
- phosphate [hydrogenphosphate]: CHEBI:43474; formula HO4P, charge -2; SMILES O=P([O-])([O-])O
- H(+) [hydron]: CHEBI:15378; formula H, charge 1; SMILES [H+]
Reaction SMILES (left to right): [NH3+]CCCC(=O)[O-].[NH3+][C@@H](CC1=CNC=N1)C(=O)[O-].NC1=NC=NC2=C1N=CN2[C@@H]1O[C@H](COP(=O)([O-])OP(=O)([O-])OP(=O)([O-])[O-])[C@@H](O)[C@H]1O>>[NH3+]CCCC(=O)N[C@@H](CC1=CNC=N1)C(=O)[O-].NC1=NC=NC2=C1N=CN2[C@@H]1O[C@H](COP(=O)([O-])OP(=O)([O-])[O-])[C@@H](O)[C@H]1O.O=P([O-])([O-])O.[H+]
Status: approved, chemically balanced.
Gene Ontology function: GO:0047730 carnosine synthase activity
Cross-references: MetaCyc RXN-11222; KEGG R01991

Enzymes curated in Swiss-Prot (3 proteins, 3 organisms):
- Gallus gallus (Chicken): CARNS1, Carnosine synthase 1 (D3KCC4; physiological direction left-to-right; experimental; PMID:20097752)
- Homo sapiens (Human): CARNS1, Carnosine synthase 1 (A5YM72; physiological direction left-to-right; experimental; PMID:20097752)
- Mus musculus (Mouse): Carns1, Carnosine synthase 1 (Q6ZPS2; physiological direction left-to-right; experimental; PMID:20097752)

Literature: PMID:29484990, PMID:20097752
